Regulated entity: PEX6
Type: protein
Organism: Homo sapiens
Identifier: Q13608
Protein name: Peroxisomal ATPase PEX6

Curated causal relations that act on it:
1. PEX26 (Peroxisome assembly protein 26) up-regulates the activity of PEX6 by binding.
  Evidence (PMID 12717447; Cricetulus griseus): Pex26 recruits Pex6–Pex1 complexes to peroxisomes. Pex26 anchors Pex6 and Pex1 through Pex26–Pex6 and Pex6–Pex1 interactions.